Curated chemical-gene interactions, Comparative Toxicogenomics Database
Organism: Mus musculus

Effects on cell and tissue processes:
- the compound results in decreased cell differentiation, in Hair Follicle, Cells, Cultured (PMID 1444578)
- the compound results in increased cell population proliferation, in Hair Follicle, Cells, Cultured (PMID 1444578)
- the compound results in decreased cellular metabolic process, in Neurons, Cell Line, Transformed (PMID 39500397)

Compound: cepharanthine (MeSH C006947)
